MNXR137908: Fatty acid,reduced-flavoprotein:oxygen oxidoreductase (omega-hydroxylating)

Reaction: glycolate (MNXM222) + Oxidized flavoprotein (MNXM729105) + H2O (WATER) = Reduced flavoprotein (MNXM728241) + O2 (MNXM735438) + Carboxylic acid (MNXM739620)
Not balanced or not checked.
Compounds:
- glycolate (MNXM222; chebi:29805), C2H3O3, charge -1, SMILES O=C([O-])CO
- Oxidized flavoprotein (MNXM729105; seedM:cpd12264)
- H2O (WATER; mnx:WATER), H2O, charge 0, SMILES [H]O[H]
- Reduced flavoprotein (MNXM728241; seedM:cpd12238)
- O2 (MNXM735438; chebi:15379), O2, charge 0, SMILES O=O
- Carboxylic acid (MNXM739620; seedM:cpd00049), CHO2*, charge 0, SMILES [*]C(=O)O[H]
EC numbers: 1.14.15.3 (alkane 1-monooxygenase)

The same reaction in each source database:
- ModelSEED rxn14317 (Fatty acid,reduced-flavoprotein:oxygen oxidoreductase (omega-hydroxylating); Fatty acid,reduced-flavoprotein:oxygen oxidoreductase(omega-hydroxylating); R01348): O2 + Carboxylic acid + Reduced flavoprotein = H2O + Oxidized flavoprotein + omega-Hydroxy fatty acid
